Subunit: ALDH4A1
Organism: Homo sapiens

Complexes listed under this subunit:
- ALDH4A1 x4 [PDB; PDB:8rkr, PDB:3v9h, PDB:3v9i, PDB:8rkq, PDB:3v9g, PDB:4oe5]